Organism: Homo sapiens

Complexes listed under this subunit:
[this subunit] x2 [PDB; PDB:7ccb]

Subunit: SPRYD7